Organism: Mus musculus

Receptors in cell-cell communication lists:
1. Esr1 (Estrogen receptor): listed by MEBOCOST; metabolite nuclear receptor; PMID 33408073
2. Gpr183 (G protein-coupled receptor 183): listed by MEBOCOST; metabolite receptor
3. Nr1h2 (Oxysterols receptor LXR-beta): listed by MEBOCOST; metabolite receptor
4. Nr1h3 (Oxysterols receptor LXR-alpha): listed by MEBOCOST; metabolite nuclear receptor

Ligand: 27-Hydroxycholesterol